octanoyl-3-O-[alpha-D-galactosyl-(1->6)-beta-D-galactosyl]-sn-glycerol

SwissLipids class SLM:000501139.
Parent class: acyl-3-O-[alpha-D-galactosyl-(1->6)-beta-D-galactosyl]-sn-glycerol
Formula: C23H42O14
SMILES: O1[C@@H]([C@@H]([C@@H]([C@H]([C@@H]1OC[C@@H](CO*)O*)O)O)O)CO[C@@H]2[C@H](O)[C@@H](O)[C@H]([C@H](O2)CO)O
ChEBI: CHEBI:90768
Lipid structures in the class: 1
PMIDs: 20083229

H2O + 1,2-dioctanoyl-3-O-[beta-D-galactosyl-(1->6)-alpha-D-galactosyl]-sn-glycerol => octanoate + H+ + octanoyl-3-O-[alpha-D-galactosyl-(1->6)-beta-D-galactosyl]-sn-glycerol (RHEA:48693), catalysed by PNLIPRP2 (Homo sapiens), PNLIPRP2 (Cavia porcellus)
Proteins acting on it or on its members in Homo sapiens (Human): PNLIPRP2 (Pancreatic lipase-related protein 2)
Proteins acting on it or on its members in Cavia porcellus (Guinea pig): PNLIPRP2 (Pancreatic lipase-related protein 2)